Regulated entity: Av/b5 integrin
Type: complex
Organism: Homo sapiens
Identifier: SIGNOR-C178
Members: ITGAV, ITGB5

Curated causal relations that act on it:
- ECM (stimulus) up-regulates Av/b5 integrin (complex).
  Evidence (PMID 30889378; Homo sapiens): Upon binding to the extracellular matrix (ECM), the integrins organize the cytoskeleton and activate intracellular signaling, regulating complex cellular behaviors, including survival, proliferation, migration, and various cell fate transitions
- Kindlin (protein family: FERMT3, FERMT2, FERMT1) up-regulates the activity of Av/b5 integrin (complex) by binding.
  Evidence (PMID 29544897; Homo sapiens): Kindlins bind with β-integrin cytoplasmic tails and execute broad biological functions including directed cell migration, proliferation, differentiation and survival.
- MFGE8 (Lactadherin) up-regulates the activity of Av/b5 integrin (complex) by binding.
  Evidence (PMID 31958465; Rattus norvegicus, fibroblast): Milk fat globule-EGF factor 8 (MFGE8), a protein known as lactadherin in humans, contains C domains interacting with extracellular matrices and epidermal growth factor–like domains with an RGD motif binding to integrins αvβ3 and αvβ5.
- TGFB1 (Transforming growth factor beta-1 proprotein) up-regulates the activity of Av/b5 integrin (complex) by binding.
  Evidence (PMID 21900405; Homo sapiens): The LAPs of TGF-β1 and TGF-β3 contain RGD sequences near the carboxyl termini. The TGF-β1 form of LAP (LAP1) binds the RGD-binding integrins αvβ1, αvβ3, αvβ5, αvβ6, αvβ8, and α8β1, and LAP3 binds αvβ6 and αvβ8
- TGFBI (Transforming growth factor-beta-induced protein ig-h3) up-regulates the activity of Av/b5 integrin (complex) by binding.
  Evidence (PMID 26387839): BIGH3 binds molecules of the ECM, including fibronectin, laminin and different collagens ( Hashimoto et al., 1997 ; Hanssen et al., 2003) and serves as a ligand for several integrins BIGH3 has been shown to interact with α3β1, αvβ3, αvβ5, α1β1, α6β4 and α7β1 integrin heterodimers
- TLN1 (Talin-1) up-regulates the activity of Av/b5 integrin (complex) by binding.
  Evidence (PMID 19118207; Mus musculus, blood platelet): Over the past 10 years, the binding of talin to the cytoplasmic tail of integrin-β subunits has been established to have a key role in integrin activation. Binding of the phosphotyrosinebinding (PTB)-domain-like subdomain of the protein 4.1, ezrin, radixin, moesin (FERM) domain of talin to the conserved WxxxNP(I/L)Y motif of the β-integrin tail permits additional weaker interactions between talin and the membrane-proximal region of the tail that trigger integrin activation, probably through the disruption of inhibitory interactions between α- and β-subunit cytoplasmic tails.
- DOK1 (Docking protein 1) down-regulates the activity of Av/b5 integrin (complex) by binding.
  Evidence (PMID 19118207; Homo sapiens): Integrins also bind to many PTBdomain-containing proteins (Calderwood et al., 2003) – including Dok1 and integrincytoplasmic-domain-associated protein 1 (ICAP1) – and these can compete with talin for binding to integrin and so can impair activation
- ITGB1BP1 (Integrin beta-1-binding protein 1) down-regulates the activity of Av/b5 integrin (complex) by binding.
  Evidence (PMID 19118207; Homo sapiens): Integrins also bind to many PTBdomain-containing proteins (Calderwood et al., 2003) – including Dok1 and integrincytoplasmic-domain-associated protein 1 (ICAP1) – and these can compete with talin for binding to integrin and so can impair activation
- ITGAV (Integrin alpha-V) is a component of Av/b5 integrin (complex).
  Evidence (PMID 16988024): Integrins are one of the major families of cell adhesion receptors (Humphries, 2000; Hynes, 2002). All integrins are non-covalently-linked, heterodimeric molecules containing an α and a β subunit. Both subunits are type I transmembrane proteins, containing large extracellular domains and mostly short cytoplasmic domains (Springer and Wang, 2004; Arnaout et al., 2005). Mammalian genomes contain 18 α subunit and 8 β subunit genes, and to date 24 different α,β combinations have been identified at the protein level. Although some subunits only appear in a single heterodimer, twelve integrins contain the β1 subunit, and five contain αV.
- ITGB5 (Integrin beta-5) is a component of Av/b5 integrin (complex).
  Evidence (PMID 16988024): Integrins are one of the major families of cell adhesion receptors (Humphries, 2000; Hynes, 2002). All integrins are non-covalently-linked, heterodimeric molecules containing an α and a β subunit. Both subunits are type I transmembrane proteins, containing large extracellular domains and mostly short cytoplasmic domains (Springer and Wang, 2004; Arnaout et al., 2005). Mammalian genomes contain 18 α subunit and 8 β subunit genes, and to date 24 different α,β combinations have been identified at the protein level. Although some subunits only appear in a single heterodimer, twelve integrins contain the β1 subunit, and five contain αV.